7,8-dihydroneopterin triphosphate biosynthesis in Burkholderia orbicola (strain MC0-3)

Class: Cofactor biosynthesis

Sub-pathway: 7,8-dihydroneopterin triphosphate from GTP
Step 1 of 1: GTP cyclohydrolase FolE2 1, gene folE2-1 (Bcenmc03_3647), UniProt B1K3S8, EC 3.5.4.16
  GTP + H2O = 7,8-dihydroneopterin 3'-triphosphate + formate + H(+) [RHEA:17473]
  Function: Converts GTP to 7,8-dihydroneopterin triphosphate.
  Evidence for the pathway: by sequence model
Step 1 of 1: GTP cyclohydrolase FolE2 2, gene folE2-2 (Bcenmc03_4937), UniProt B1K5N3, EC 3.5.4.16
  GTP + H2O = 7,8-dihydroneopterin 3'-triphosphate + formate + H(+) [RHEA:17473]
  Evidence for the pathway: by sequence model
